Integrated Pathogenic Pathways Linking Mitochondrial Dysfunction, Epithelial Damage, Fibroblast Activation, and Tumor Progression in the Tumor Microenvironment
From Fibrosis to Malignancy: Mechanistic Intersections Driving Lung Cancer Progression. Bing Chen, et al. Cancers (Basel). 2025 Dec;17(23). PMC12691483, F4

Integrated Pathogenic Pathways Linking Mitochondrial Dysfunction, Epithelial Damage, Fibroblast Activation, and Tumor Progression in the Tumor Microenvironment. Mitochondrial stress increases mitoROS, triggering ATM/ATR–p53 signaling, cell-cycle arrest, senescence, and NF-κB-mediated chronic inflammation. In epithelial cells, DNA damage and p53 activation enhance EMT transcription factors (SMADs, SNAIL, TWIST, ZEB1), MMP production, and ECM degradation, driving invasion and metastasis. TGF-β-induced fibroblast activation generates α-SMA+ CAFs, which promote ECM remodeling and immunosuppressive cytokine release (IL-6, TGF-β, CXCL12). Tumor cells amplify NF-κB/STAT3 signaling, increase PD-L1 expression, recruit Tregs, and induce M2 macrophage polarization, collectively fostering an immunosuppressive, pro-tumorigenic microenvironment

Text mining of the figure suggests these Homo sapiens genes: ATR, ATM, ZEB1, IL1B, TNF, CXCL12, STAT3
